# (E)-cinnamoyl-CoA:(R)-phenyllactate CoA-transferase
KEGG reaction R07796

## Equation
(E)-Cinnamoyl-CoA + Phenyllactate <=> trans-Cinnamate + (R)-Phenyllactyl-CoA

## Compounds
  trans-Cinnamate (C00423, C9H8O2)
  Phenyllactate (C05607, C9H10O3)
  (E)-Cinnamoyl-CoA (C16256, C30H42N7O17P3S)
  (R)-Phenyllactyl-CoA (C16257, C30H44N7O18P3S)

## Substrate-product pairs
  trans-Cinnamate / (E)-Cinnamoyl-CoA (RC00131)
  Phenyllactate / (R)-Phenyllactyl-CoA (RC00137)

## Pathways
  Tropane, piperidine and pyridine alkaloid biosynthesis (map00960)
  Biosynthesis of secondary metabolites (map01110)

## Enzymes
  3-(aryl)acryloyl-CoA:(R)-3-(aryl)lactate CoA-transferase (EC 2.8.3.17)

## Orthologs
  cinnamoyl-CoA:phenyllactate CoA-transferase (fldA, K13607)

## Cross-references
  RHEA: 15604
